Regulon: NanR regulon
Species: Streptococcus suis 05ZYH33
Database: RegPrecise 3
Biological process: Sialic acid utilization
Effector: N-acetylneuraminic acid
Regulator family: RpiR
Regulator locus tag: SSU05_1400
Regulog: NanR - Streptococcaceae
Regulator type: Transcription factor
Regulation mode: repressor
Size: 2 genes in 1 operons
Method: comparative genomics reconstruction; positions are relative to the first gene's start codon

Regulated operons:
Operon nanE-nanP
  Site: TCTGAAACTATTTTCAGG at -147 (score 5.8)
  nanE (SSU05_1402): N-acetylmannosamine-6-phosphate 2-epimerase (EC 5.1.3.9)
  nanP (SSU05_1401): N-acetylglucosamine-specific PTS system, EIIABC component (EC 2.7.1.69)
